RPS27L (ribosomal protein S27-like)
Signalling relations curated in SPIKE. Organism: Homo sapiens.

- Upstream: TP53 activates (+) RPS27L by transcription regulation. Automated transfer [Riley 2008, PMID 18431400]
- Interacts with: MAP3K3 (IP) [PMID 14743216]; IKBKG (IP) [PMID 14743216]; MAP3K1 (IP) [PMID 14743216]; TNFRSF1B (IP) [PMID 14743216]